Curated chemical-gene interactions, Comparative Toxicogenomics Database
Organism: Rattus norvegicus

Effects on cell and tissue processes:
- [Genistein affects fatty acid metabolic process] which results in decreased abundance of the compound, in Plasma (PMID 39954026)
- [lard affects regulation of fatty acid metabolic process] which affects the abundance of the compound, in Mammary Glands, Animal (PMID 26115784)

Compound: lignoceric acid (MeSH C010210)
